A biochemical reaction

Equation
2 Mycothiol + NADP+ <=> Mycothione + NADPH + H+

Compounds
* NADPH (C00005, C21H30N7O17P3)
* NADP+ (C00006, C21H29N7O17P3)
* H+ (C00080, H)
* Mycothiol (C06717, C17H30N2O12S)
* Mycothione (C11502, C34H58N4O24S2)

Substrate-product pairs
* NADPH / NADP+ (RC00001)
* Mycothiol / Mycothione (RC00011)

Name of this reaction: mycothiol:NADP+ oxidoreductase
KEGG reaction R05716

Enzymes
* mycothione reductase (EC 1.8.1.15)

Comment
* see R05715 (NADH)
* Same as: R06290

Cross-references
* RHEA: 12688
